Relations of Homo sapiens tributyrin in HumanCyc, through Pathway Commons
Pathway Commons derived these pairs by rule from the database's reactions. Any PMIDs belong to those reactions, and may not test the pair.

tributyrin is used to produce (2S)-3-Hydroxy-1,2-propanediyl dibutanoate; butyrate.